RETREG3
Type: protein
Organism: Homo sapiens
Identifier: Q86VR2
Protein name: Reticulophagy regulator 3

Curated causal relations that act on it:
- NRF1 (Nuclear respiratory factor 1) up-regulates RETREG3 (indirect).
  Evidence (PMID 23939472; Homo sapiens, IMR-32 cell): We found that NRF-1 positively regulates FAM134C and ENOX1, but negatively regulates C3orf10 in human neuroblastoma IMR-32 cells and primary rat cortical neurons. In IMR-32 cells, FAM134C positively regulates and C3orf10 negatively regulates neurite outgrowth, but ENOX1 plays no role in neurite outgrowth regulation.
- NRF1 (Nuclear respiratory factor 1) increases the expression of RETREG3 by transcriptional regulation (indirect).
  Evidence (PMID 23939472; Homo sapiens): We found that NRF-1 positively regulates FAM134C and ENOX1, but negatively regulates C3orf10 in human neuroblastoma IMR-32 cells and primary rat cortical neurons.